Molybdenum Cofactor Deficiency
Source: PathBank, through Pathway Commons. Organism: Homo sapiens.
These relations were computed from reaction records, so a cited paper may support only one of the underlying steps.

Network:
ADCY2 changes the state of PRKAR1A, PRKAR1B, PRKAR2A, PRKAR2B [PMID 1677768, 2001286, 2114169, 3104109, 6328915, 7589461 and 23 more].
GNAS changes the state of PRKAR1A, PRKAR1B [PMID 1677768, 2001286, 2114169, 3104109, 6328915, 7589461 and 26 more]; PRKAR2A, PRKAR2B [PMID 1677768, 2001286, 2114169, 3104109, 6328915, 7589461 and 23 more].
ADA catalyses a step that precedes the step catalysed by AMPD1, GMPS, NT5C2; GMPR [PMID 6947796, 12381379]; PNP [PMID 114517, 1384322, 2104852, 3029074, 3182793, 6087295 and 7 more].
Each of ADCY2, GNAS catalyses a step that precedes the step catalysed by PDE4D [PMID 1677768, 2001286, 2114169, 3104109, 6328915, 7589461 and 28 more].
ADSL catalyses a step that precedes the step catalysed by ADSS1, ADSS2, APRT, PAICS, PRPS1L1; AK1 [PMID 1302001, 2004782, 16973378]; AMPD1 [PMID 1302001, 1400401, 1429593, 2004782, 2345176, 8366112 and 3 more]; ATIC [PMID 1302001, 2004782, 8366112, 8567683, 9378707, 10958654 and 5 more].
ADSS1 catalyses a step that precedes the step catalysed by ADSL [PMID 1592113, 8366112, 10958654, 15786719, 16973378]; AMPD1, ATIC, GMPR, HPRT1, IMPDH1, NT5C2, PAICS.
ADSS2 catalyses a step that precedes the step catalysed by ADSL [PMID 1302001, 1592113, 2004782, 2004783, 8366112, 10958654 and 2 more]; AMPD1, ATIC, GMPR, HPRT1, IMPDH1, NT5C2, PAICS.
AK1 catalyses a step that precedes the step catalysed by GUK1, NME6; NT5C2 [PMID 11133996].
AMPD1 catalyses a step that precedes the step catalysed by ADA, ADSL, AK1, APRT, GMPR, GMPS, HPRT1, PRPS1L1; ADSS1 [PMID 1429593, 1592113, 9857047, 15786719]; ADSS2 [PMID 1400401, 1429593, 1592113, 2004783, 2345176, 9857047 and 1 more]; ATIC [PMID 1400401, 2345176, 9378707, 11948179, 14966129]; IMPDH1 [PMID 1400401, 1429593, 2345176, 2902093, 7763314, 7903306 and 2 more]; NT5C2 [PMID 1383219, 1400401, 1429593, 2159925, 2345176, 2549385 and 7 more].
APRT catalyses a step that precedes the step catalysed by ADSL, ATIC, GDA, GMPR, GUK1, HPRT1, PNP, PPAT, PRPS1L1; AK1 [PMID 7056730, 14674717, 15196008]; AMPD1 [PMID 457664, 1400401, 1429593, 2345176, 7056730, 9857047 and 3 more]; NT5C2 [PMID 7056730, 11133996, 14674717, 15196008].
ATIC catalyses a step that precedes the step catalysed by ADSL, AMPD1, APRT, GART, HPRT1; ADSS1 [PMID 1592113, 8567683, 11096114, 11948179, 15786719, 18388293]; ADSS2 [PMID 1592113, 2004783, 8567683, 9378707, 11096114, 11948179 and 3 more]; GMPR [PMID 11948179]; IMPDH1 [PMID 2902093, 7763314, 7903306, 8567683, 9378707, 11096114 and 4 more]; NT5C2 [PMID 1383219, 2159925, 2549385, 2848805, 8567683, 9378707 and 9 more].
ENTPD8 catalyses a step that precedes the step catalysed by ADSS1, ADSS2, AMPD1, ATIC, GMPR, HPRT1, IMPDH1, NT5C2.
GART catalyses a step that precedes the step catalysed by ATIC; PFAS [PMID 2147474, 8110788, 11381136, 12450384, 18388293].
GDA catalyses a step that precedes the step catalysed by ADA, AMPD1, GMPS, HPRT1; GMPR [PMID 2372926, 3966794, 10075721, 20023034]; PNP [PMID 6087295, 9305963, 10075721].
GMPR catalyses a step that precedes the step catalysed by ADA, AMPD1, APRT, GMPS, HPRT1; ADSS1 [PMID 218932, 1592113, 12009299, 15786719, 16359702]; ADSS2 [PMID 218932, 1592113, 8188226, 12009299, 15786719, 16359702]; ATIC [PMID 8188226, 9378707, 11948179, 12009299, 14966129]; GUK1 [PMID 8663313]; IMPDH1 [PMID 218932, 7903306, 8188226, 12009299, 16359702, 16464785]; NT5C2 [PMID 218932, 1383219, 2159925, 2549385, 2848805, 8188226 and 7 more].
GMPS catalyses a step that precedes the step catalysed by ADSL, APRT, HPRT1, PPAT, PRPS1L1; AK1 [PMID 8089153]; AMPD1 [PMID 1400401, 1429593, 2345176, 7706277, 8089153, 9857047 and 1 more]; GMPR [PMID 218932, 7706277, 8089153, 8188226, 12009299, 16359702]; GUK1 [PMID 197968, 211390, 8089153, 8663313, 17277075, 23816837]; NT5C2 [PMID 8089153, 8450671, 10766785, 11133996].
Each of GUCY1A2, GUCY1B1 catalyses a step that precedes the step catalysed by PDE10A [PMID 1352257, 1356371, 7601467, 7761400, 7777544, 7954658 and 31 more].
GUK1 catalyses a step that precedes the step catalysed by APRT, HPRT1; GMPR [PMID 8188226, 12009299]; NME6 [PMID 8663313]; NT5C2 [PMID 8450671, 10899995].
HPRT1 catalyses a step that precedes the step catalysed by ADSS1 [PMID 6093778, 9132023, 15786719]; ADSS2 [PMID 1592113, 2004783, 3008106, 6093778, 6853490, 9132023]; AMPD1, APRT, GDA, GMPS, PNP, PPAT, PRPS1L1; ATIC [PMID 3008106, 6853490, 9378707, 11948179, 14966129]; GMPR [PMID 3008106, 6093778, 6853490, 8188226, 9132023, 12009299]; GUK1 [PMID 3008106, 6853490, 8663313, 9132023]; IMPDH1 [PMID 942489, 2902093, 3008106, 5767308, 6093778, 6853490 and 3 more]; NT5C2 [PMID 3008106, 6093778, 6853490, 8450671, 9132023, 10766785 and 1 more].
IMPDH1 catalyses a step that precedes the step catalysed by GMPS [PMID 942489, 2902093, 7706277, 7763314, 7903306, 8089153 and 2 more]; HPRT1; NT5C2 [PMID 2848805, 2902093, 7763314, 15699053, 16464785].
ITPA catalyses a step that precedes the step catalysed by ADSS1, ADSS2 [PMID 1592113, 11278832, 15786719, 20081199]; AMPD1, APRT, GMPR, GUK1, HPRT1; ATIC [PMID 9378707, 11278832, 11948179, 14966129]; IMPDH1 [PMID 7903306, 11278832, 16464785, 20081199]; NT5C2 [PMID 1383219, 2159925, 2549385, 2848805, 11133996, 11278832 and 8 more].
NME6 catalyses a step that precedes the step catalysed by ADCY2, AK1, GNAS, GUK1, PRPS1L1; ENTPD8 [PMID 31912, 237878, 1968061, 3511062, 4380255, 8981046 and 3 more]; GUCY1A2, GUCY1B1 [PMID 1352257, 7601467, 7761400, 7777544, 7954658, 8838319 and 8 more]; ITPA [PMID 7050910, 10727395, 11278832].
NT5C2 catalyses a step that precedes the step catalysed by ADA [PMID 280136, 2159925, 6947796, 8450671, 11133996, 12381379 and 2 more]; AK1, GUK1; PNP [PMID 114517, 2159925, 2737800, 2848805, 6087295, 8450671 and 8 more].
NUDT2 catalyses a step that precedes the step catalysed by APRT, GMPR, HPRT1; GUK1 [PMID 8663313]; NT5C2 [PMID 7767787, 9479504, 10766785, 11133996].
NUDT5 catalyses a step that precedes the step catalysed by ADSL, APRT; AK1 [PMID 10567213, 10722730, 12717453]; AMPD1 [PMID 1400401, 1429593, 2345176, 9857047, 10567213, 10722730 and 5 more]; PRPS1L1 [PMID 4328836, 17052728, 18462755, 21389046, 25692488, 27257257].
PAICS catalyses a step that precedes the step catalysed by ADSL [PMID 1302001, 2004782, 2183217, 2253271, 8366112, 10958654 and 3 more]; ADSS1; ADSS2 [PMID 1592113].
PDE10A catalyses a step that precedes the step catalysed by APRT, HPRT1; GMPR [PMID 218932, 8188226, 8557689, 8786098, 8884271, 9210593 and 16 more]; GUK1 [PMID 8663313, 8786098, 8884271, 9210593, 9419816, 9624146 and 11 more]; NT5C2 [PMID 8450671, 8786098, 8884271, 9210593, 9419816, 9624146 and 21 more].
PDE4D catalyses a step that precedes the step catalysed by ADSL, APRT, PRPS1L1; AK1 [PMID 8884271, 9210593, 9419816, 10725373, 10872825, 10906126 and 13 more]; AMPD1 [PMID 1400401, 1429593, 2345176, 8562305, 8884271, 9102399 and 26 more].
PFAS catalyses a step that precedes the step catalysed by PPAT.
PNP catalyses a step that precedes the step catalysed by ADA [PMID 6087295, 9305963, 12381379, 15016824]; APRT [PMID 6087295, 9305963, 14674717, 15196008]; GDA [PMID 114517, 2104852, 2372926, 3029074, 3966794, 6087295 and 5 more]; HPRT1 [PMID 114517, 3008106, 6087295, 6093778, 6853490, 9132023 and 3 more]; NT5C2.
PPAT catalyses a step that precedes the step catalysed by APRT, GMPS, HPRT1, PFAS, PRPS1L1; GART [PMID 762062, 2147474, 2183217, 4348202, 4726295, 8106516 and 3 more].
PRPS1L1 catalyses a step that precedes the step catalysed by ADCY2, ADSL, AK1, GNAS; AMPD1 [PMID 1429593, 4328836, 9857047]; APRT [PMID 457664, 865583, 1746557, 3343350, 4328836, 7056730 and 3 more]; HPRT1 [PMID 1282899, 2738157, 4328836, 5767308, 6093778, 6300847 and 3 more]; PPAT [PMID 762062, 4328836, 4348202, 4726295, 8106516, 8380692 and 1 more].
5'-Phosphoribosyl-N-formylglycinamide is consumed under control of PFAS.
water is consumed under control of ATAD1, ENTPD8; ENTPD5 [PMID 8955160, 9676430]; ITPA [PMID 10727395].
ATP is consumed under control of ADCY2 [PMID 7814360, 12834807, 14734786]; ATAD1, GNAS, NME6, PRPS1L1.
Each of glycine, N(1)-(5-phospho-D-ribosyl)glycinamide, 2-formamido-N(1)-(5-phospho-D-ribosyl)acetamidine is consumed under control of GART.
10-formyltetrahydrofolic acid is consumed under control of ATIC, GART.
5'-xanthylic acid is consumed under control of GMPS, HPRT1, NT5C2.
P(1),P(4)-bis(5'-guanosyl) tetraphosphate is consumed under control of NUDT2 [PMID 7487923, 15596429].
N(6)-(1,2-dicarboxyethyl)-AMP is consumed under control of ADSL, ADSS1, ADSS2.
GTP is consumed under control of ENTPD8, GUCY1A2, ITPA, NME6; GUCY1B1 [PMID 22171090].
L-glutamic acid is consumed under control of PPAT.
adenosine 5'-monophosphate is consumed under control of ADSL, AK1, APRT, ENTPD5, PRPS1L1; AMPD1 [PMID 1400401, 2345176].
ITP is consumed under control of ENTPD8, ITPA, NME6.
ammonia is consumed under control of ADA, AMPD1, GMPR, GMPS.
dADP is consumed under control of AK1, ENTPD5, NME6, RRM1, RRM2.
2'-deoxyguanosine 5'-monophosphate is consumed under control of DGUOK, GUK1, NT5C2.
guanine is consumed under control of APRT; GDA [PMID 2372926, 3966794, 10075721, 19470646]; HPRT1 [PMID 1282899, 2738157, 3008106, 6300847, 6853490, 9132023 and 2 more]; PNP [PMID 6087295, 9305963].
dATP is consumed under control of NME6.
Each of alpha-D-ribose 1-phosphate, 2-deoxy-D-ribofuranose 1-phosphate is consumed under control of PNP.
adenosine is consumed under control of ADA [PMID 2166947, 2783588, 3182793, 6947796, 12381379, 15016824 and 2 more]; PNP [PMID 6087295, 9305963].
adenine is consumed under control of APRT [PMID 457664, 865583, 1746557, 3343350, 7056730, 7915931 and 4 more]; PNP [PMID 6087295, 9305963].
guanosine is consumed under control of PNP [PMID 114517, 1384322, 2104852, 3029074, 6087295, 6771276 and 1 more].
ADP is consumed under control of ENTPD5 [PMID 8955160, 9676430]; GUK1, NME6.
ADP-D-ribose is consumed under control of NUDT5.
L-aspartic acid is consumed under control of ADSS1, ADSS2, PAICS.
5-O-phosphono-alpha-D-ribofuranosyl diphosphate is consumed under control of APRT, HPRT1, PPAT, PRPS1L1.
2'-deoxyguanosine is consumed under control of DGUOK [PMID 2845866, 6295492, 8692979, 11427893]; NT5C2; PNP [PMID 1384322, 2104852, 3029074, 6087295, 6771276, 9305963 and 1 more].
IMP is consumed under control of ADSS1, ADSS2, AMPD1, ATIC, GMPR, HPRT1, IMPDH1, NT5C2.
2'-deoxyadenosine is consumed under control of ADA [PMID 2166947, 2783588, 3182793, 6947796, 12381379, 15016824]; NT5C2; PNP [PMID 6087295, 9305963].
guanosine 5'-monophosphate is consumed under control of APRT, GMPR, GUK1, HPRT1, NT5C2.
hypoxanthine is consumed under control of HPRT1 [PMID 1282899, 2738157, 3008106, 6093778, 6300847, 6853490 and 3 more]; PNP [PMID 6087295, 9305963, 14706628]; XDH [PMID 2610112, 7929072, 8670112, 17301077, 18538891, 18538892 and 1 more].
3',5'-cyclic AMP is consumed under control of PDE4D.
GDP is consumed under control of ENTPD5, GUK1, NME6.
inosine is consumed under control of PNP [PMID 114517, 1384322, 2104852, 3029074, 6087295, 6771276 and 2 more].
9H-xanthine is consumed under control of HPRT1; PNP [PMID 6087295, 9305963]; XDH [PMID 6094556, 8670112, 12637268, 17301077, 23203137].
2'-deoxyadenosine 5'-monophosphate is consumed under control of AK1, NT5C2.
IDP is consumed under control of ENTPD8, NME6.
fumaric acid is consumed under control of ADSL.
L-glutamine is consumed under control of PFAS; PPAT [PMID 8106516, 8380692, 9108165].
xanthosine is consumed under control of PNP [PMID 6087295, 9305963, 12180982].
SAICAR is consumed under control of ADSL, PAICS.
phosphate(3-) is consumed under control of ENTPD5.
Each of 5-formamido-1-(5-phospho-D-ribosyl)imidazole-4-carboxamide, 5,6,7,8-tetrahydrofolic acid is consumed under control of ATIC.
AICA ribonucleotide is consumed under control of ADSL, APRT, ATIC.
5-aminoimidazole-4-carboxamide is consumed under control of APRT.
2',3'-cyclic GMP is consumed under control of PDE10A.
Each of 5-amino-1-(5-phospho-D-ribosyl)imidazole-4-carboxylic acid, 5-amino-1-(5-phospho-D-ribosyl)imidazole is consumed under control of PAICS.
dGDP is consumed under control of GUK1, NME6, RRM1, RRM2.
2'-deoxyinosine is consumed under control of ADA; PNP [PMID 1384322, 2104852, 3029074, 6087295, 6771276, 9305963 and 2 more].
5-phospho-beta-D-ribosylamine is consumed under control of GART, PPAT.
D-ribofuranose 5-phosphate is consumed under control of PRPS1L1.
5'-Phosphoribosyl-N-formylglycinamide is used to produce 2-formamido-N(1)-(5-phospho-D-ribosyl)acetamidine, L-glutamic acid.
water is used to produce adenosine 5'-monophosphate [PMID 8955160, 9676430]; ADP, GDP, guanosine 5'-monophosphate, phosphate(3-), phosphoric acid.
ATP is used to produce 5-O-phosphono-alpha-D-ribofuranosyl diphosphate, ADP, GTP, adenosine 5'-monophosphate, diphosphate(4-), phosphoric acid; 3',5'-cyclic AMP [PMID 6285339, 7814360, 12724328, 12834807, 14734786, 15521361].
glycine is used to produce N(1)-(5-phospho-D-ribosyl)glycinamide.
10-formyltetrahydrofolic acid is used to produce 5'-Phosphoribosyl-N-formylglycinamide, 5,6,7,8-tetrahydrofolic acid, 5-formamido-1-(5-phospho-D-ribosyl)imidazole-4-carboxamide.
5'-xanthylic acid is used to produce 5-O-phosphono-alpha-D-ribofuranosyl diphosphate, 9H-xanthine, adenosine 5'-monophosphate, guanosine 5'-monophosphate, xanthosine.
Each of P(1),P(4)-bis(5'-guanosyl) tetraphosphate, 2',3'-cyclic GMP is used to produce guanosine 5'-monophosphate.
N(6)-(1,2-dicarboxyethyl)-AMP is used to produce IMP, L-aspartic acid, adenosine 5'-monophosphate, fumaric acid.
GTP is used to produce 2',3'-cyclic GMP, ATP, guanosine 5'-monophosphate, phosphate(3-); GDP [PMID 8774883, 11604548, 15780592, 17097148, 17604717, 18466115 and 2 more].
L-glutamic acid is used to produce 5-O-phosphono-alpha-D-ribofuranosyl diphosphate, L-glutamine.
adenosine 5'-monophosphate is used to produce 5-O-phosphono-alpha-D-ribofuranosyl diphosphate, ATP, D-ribofuranose 5-phosphate, IMP, N(6)-(1,2-dicarboxyethyl)-AMP, ammonia, water; adenine [PMID 692402, 6778226]; ADP [PMID 195572, 8843353, 9434148, 11485571].
ITP is used to produce ATP, IDP, IMP.
ammonia is used to produce 2'-deoxyadenosine, adenosine 5'-monophosphate, guanosine 5'-monophosphate.
dADP is used to produce 2'-deoxyadenosine 5'-monophosphate, ATP, dATP.
2'-deoxyguanosine 5'-monophosphate is used to produce 2'-deoxyguanosine, ATP, dGDP.
guanine is used to produce ammonia, guanosine 5'-monophosphate; 2'-deoxyguanosine, guanosine [PMID 2104852, 3029074, 6087295, 6771276, 9305963]; 9H-xanthine [PMID 10075721, 19470646].
dATP is used to produce ATP, dADP.
alpha-D-ribose 1-phosphate is used to produce adenosine, guanosine, inosine, xanthosine.
adenosine is used to produce ammonia [PMID 15926889, 20147294]; alpha-D-ribose 1-phosphate; adenine [PMID 6087295, 9305963]; inosine [PMID 3182793, 12381379, 15016824, 15926889, 20147294].
adenine is used to produce adenosine 5'-monophosphate [PMID 692402, 6778226, 14674717, 15196008]; 2'-deoxyadenosine, adenosine [PMID 6087295, 9305963].
guanosine is used to produce guanine [PMID 2104852, 3029074, 6087295, 6771276, 9305963]; alpha-D-ribose 1-phosphate.
ADP is used to produce ATP, guanosine 5'-monophosphate; adenosine 5'-monophosphate [PMID 195572, 8843353, 8955160, 9434148, 9676430, 11278936 and 1 more].
ADP-D-ribose is used to produce D-ribofuranose 5-phosphate, adenosine 5'-monophosphate.
Each of L-aspartic acid, fumaric acid is used to produce N(6)-(1,2-dicarboxyethyl)-AMP, SAICAR.
5-O-phosphono-alpha-D-ribofuranosyl diphosphate is used to produce 5'-xanthylic acid, 5-phospho-beta-D-ribosylamine, AICA ribonucleotide, ATP, D-ribofuranose 5-phosphate, IMP, L-glutamic acid, adenosine 5'-monophosphate, guanosine 5'-monophosphate.
2'-deoxyguanosine is used to produce 2'-deoxyguanosine 5'-monophosphate, 2-deoxy-D-ribofuranose 1-phosphate; guanine [PMID 2104852, 3029074, 6087295, 6771276, 9305963].
IMP is used to produce 5'-xanthylic acid, 5-O-phosphono-alpha-D-ribofuranosyl diphosphate, 5-formamido-1-(5-phospho-D-ribosyl)imidazole-4-carboxamide, N(6)-(1,2-dicarboxyethyl)-AMP, adenosine 5'-monophosphate, guanosine 5'-monophosphate, hypoxanthine, inosine.
2'-deoxyadenosine is used to produce 2'-deoxyadenosine 5'-monophosphate, 2-deoxy-D-ribofuranose 1-phosphate, ammonia; adenine [PMID 6087295, 9305963]; 2'-deoxyinosine [PMID 3182793, 12381379, 15016824].
guanosine 5'-monophosphate is used to produce 5-O-phosphono-alpha-D-ribofuranosyl diphosphate, ADP, GDP, IMP, ammonia, guanine, guanosine.
hypoxanthine is used to produce hydrogen peroxide [PMID 1643670, 3010873, 8343533, 8670112, 11993848, 17301077 and 3 more]; IMP; 2'-deoxyinosine, inosine [PMID 2104852, 3029074, 6087295, 6771276, 9305963, 14706628]; 9H-xanthine [PMID 1643670, 2713424, 3010873, 8248161, 8343533, 8670112 and 5 more].
3',5'-cyclic AMP is used to produce adenosine 5'-monophosphate.
GDP is used to produce ADP, ATP, guanosine 5'-monophosphate; GTP [PMID 9853756, 11752597, 17084085].
inosine is used to produce alpha-D-ribose 1-phosphate; hypoxanthine [PMID 2104852, 3029074, 6087295, 6771276, 9305963, 14706628].
9H-xanthine is used to produce 5'-xanthylic acid; 7,9-dihydro-1H-purine-2,6,8(3H)-trione [PMID 1643670, 8343533, 8670112, 11246119, 12632927, 12637268 and 5 more]; xanthosine [PMID 6087295, 9305963].
2'-deoxyadenosine 5'-monophosphate is used to produce 2'-deoxyadenosine, dADP.
IDP is used to produce IMP, ITP.
L-glutamine is used to produce 2-formamido-N(1)-(5-phospho-D-ribosyl)acetamidine, 5-phospho-beta-D-ribosylamine, L-glutamic acid.
xanthosine is used to produce alpha-D-ribose 1-phosphate; 9H-xanthine [PMID 6087295, 9305963].
SAICAR is used to produce 5-amino-1-(5-phospho-D-ribosyl)imidazole-4-carboxylic acid, AICA ribonucleotide, ATP, L-aspartic acid, fumaric acid.
N(1)-(5-phospho-D-ribosyl)glycinamide is used to produce 5'-Phosphoribosyl-N-formylglycinamide, 5,6,7,8-tetrahydrofolic acid.
phosphate(3-) is used to produce dATP.
5-formamido-1-(5-phospho-D-ribosyl)imidazole-4-carboxamide is used to produce 10-formyltetrahydrofolic acid, AICA ribonucleotide, IMP.
AICA ribonucleotide is used to produce 5,6,7,8-tetrahydrofolic acid, 5-O-phosphono-alpha-D-ribofuranosyl diphosphate, 5-aminoimidazole-4-carboxamide, 5-formamido-1-(5-phospho-D-ribosyl)imidazole-4-carboxamide, SAICAR.
2-formamido-N(1)-(5-phospho-D-ribosyl)acetamidine is used to produce 5-amino-1-(5-phospho-D-ribosyl)imidazole.
5-aminoimidazole-4-carboxamide is used to produce AICA ribonucleotide.
5,6,7,8-tetrahydrofolic acid is used to produce 10-formyltetrahydrofolic acid, AICA ribonucleotide.
5-amino-1-(5-phospho-D-ribosyl)imidazole-4-carboxylic acid is used to produce 5-amino-1-(5-phospho-D-ribosyl)imidazole, SAICAR.
2-deoxy-D-ribofuranose 1-phosphate is used to produce 2'-deoxyadenosine, 2'-deoxyguanosine, 2'-deoxyinosine.
5-amino-1-(5-phospho-D-ribosyl)imidazole is used to produce 5-amino-1-(5-phospho-D-ribosyl)imidazole-4-carboxylic acid.
dGDP is used to produce 2'-deoxyguanosine 5'-monophosphate, ATP, dGTP.
2'-deoxyinosine is used to produce 2'-deoxyadenosine, 2-deoxy-D-ribofuranose 1-phosphate; hypoxanthine [PMID 2104852, 3029074, 6087295, 6771276, 9305963, 14706628].
5-phospho-beta-D-ribosylamine is used to produce 5-O-phosphono-alpha-D-ribofuranosyl diphosphate, L-glutamine, N(1)-(5-phospho-D-ribosyl)glycinamide.
D-ribofuranose 5-phosphate is used to produce 5-O-phosphono-alpha-D-ribofuranosyl diphosphate, adenosine 5'-monophosphate.
ADA controls production of 2'-deoxyadenosine, ammonia; inosine [PMID 3182793, 6947796, 12381379, 15016824, 16221767]; 2'-deoxyinosine [PMID 3182793, 6947796, 12381379, 15016824].
ADCY2 controls production of 3',5'-cyclic AMP [PMID 7814360, 12834807, 14734786]; diphosphate(4-).
ADSL controls production of AICA ribonucleotide, N(6)-(1,2-dicarboxyethyl)-AMP, SAICAR, fumaric acid; adenosine 5'-monophosphate [PMID 1302001, 2004782].
Each of ADSS1, ADSS2 controls production of IMP, L-aspartic acid, N(6)-(1,2-dicarboxyethyl)-AMP.
AK1 controls production of 2'-deoxyadenosine 5'-monophosphate, ADP, dADP.
AMPD1 controls production of IMP, adenosine 5'-monophosphate, ammonia.
APRT controls production of adenosine 5'-monophosphate [PMID 14674717, 15196008]; 5-O-phosphono-alpha-D-ribofuranosyl diphosphate, 5-aminoimidazole-4-carboxamide, AICA ribonucleotide, adenine, guanine, guanosine 5'-monophosphate.
ATAD1 controls production of ADP, phosphoric acid.
ATIC controls production of 10-formyltetrahydrofolic acid, 5,6,7,8-tetrahydrofolic acid, 5-formamido-1-(5-phospho-D-ribosyl)imidazole-4-carboxamide, AICA ribonucleotide, IMP.
DGUOK controls production of 2'-deoxyguanosine, 2'-deoxyguanosine 5'-monophosphate.
ENTPD5 controls production of ADP, dATP, guanosine 5'-monophosphate, water; adenosine 5'-monophosphate [PMID 8955160, 9676430].
ENTPD8 controls production of GDP, IDP, IMP, phosphate(3-).
GART controls production of 5'-Phosphoribosyl-N-formylglycinamide, 5,6,7,8-tetrahydrofolic acid, 5-amino-1-(5-phospho-D-ribosyl)imidazole, N(1)-(5-phospho-D-ribosyl)glycinamide.
GDA controls production of ammonia; 9H-xanthine [PMID 2372926, 3966794, 10075721, 19470646].
GMPR controls production of IMP, ammonia, guanosine 5'-monophosphate.
GMPS controls production of adenosine 5'-monophosphate [PMID 4073493]; guanosine 5'-monophosphate.
GNAS controls production of 3',5'-cyclic AMP [PMID 11895442, 12724320, 15598656]; diphosphate(4-).
Each of GUCY1A2, GUCY1B1 controls production of 2',3'-cyclic GMP.
GUK1 controls production of 2'-deoxyguanosine 5'-monophosphate, ADP, GDP, dGDP, guanosine 5'-monophosphate.
HPRT1 controls production of 5'-xanthylic acid, 5-O-phosphono-alpha-D-ribofuranosyl diphosphate, 9H-xanthine, IMP, guanine, guanosine 5'-monophosphate, hypoxanthine.
IMPDH1 controls production of 5'-xanthylic acid.
ITPA controls production of IMP, guanosine 5'-monophosphate.
NME6 controls production of ADP, ATP, GDP, GTP, IDP, ITP, dADP, dATP, dGTP.
NT5C2 controls production of 2'-deoxyadenosine 5'-monophosphate, 2'-deoxyguanosine 5'-monophosphate; guanosine [PMID 2157703, 2848805, 8450671, 10681516, 10766785, 11083867 and 2 more]; 2'-deoxyguanosine [PMID 2157703, 2848805, 10681516, 10766785, 10899995, 11083867 and 2 more]; 2'-deoxyadenosine [PMID 8450671]; inosine [PMID 1383219, 2157703, 2159925, 2549385, 2848805, 10681516 and 7 more]; xanthosine [PMID 2848805, 15699053].
Each of NUDT2, PDE10A controls production of guanosine 5'-monophosphate.
NUDT5 controls production of adenosine 5'-monophosphate [PMID 10567213, 10722730, 12717453]; D-ribofuranose 5-phosphate.
PAICS controls production of 5-amino-1-(5-phospho-D-ribosyl)imidazole, 5-amino-1-(5-phospho-D-ribosyl)imidazole-4-carboxylic acid, L-aspartic acid, SAICAR.
PDE4D controls production of adenosine 5'-monophosphate [PMID 8884271, 9210593, 9419816, 10725373, 10872825, 10906126 and 13 more].
PFAS controls production of 2-formamido-N(1)-(5-phospho-D-ribosyl)acetamidine, L-glutamic acid.
PNP controls production of guanine [PMID 114517, 2104852, 3029074, 6087295, 6771276, 9305963 and 1 more]; 2-deoxy-D-ribofuranose 1-phosphate, alpha-D-ribose 1-phosphate; 2'-deoxyadenosine, 2'-deoxyguanosine, adenine, adenosine, guanosine, xanthosine [PMID 6087295, 9305963]; hypoxanthine [PMID 114517, 2104852, 3029074, 6087295, 6771276, 9305963 and 2 more]; 2'-deoxyinosine, inosine [PMID 6087295, 9305963, 14706628]; 9H-xanthine [PMID 6087295, 9305963, 12180982].
PPAT controls production of 5-O-phosphono-alpha-D-ribofuranosyl diphosphate, 5-phospho-beta-D-ribosylamine, L-glutamic acid, L-glutamine.
PRPS1L1 controls production of 5-O-phosphono-alpha-D-ribofuranosyl diphosphate, ATP, D-ribofuranose 5-phosphate, adenosine 5'-monophosphate.
Each of RRM1, RRM2 controls production of dADP, dGDP.
XDH controls production of hydrogen peroxide [PMID 6094556, 8670112, 12637268, 17301077, 18538891, 18538892 and 1 more]; 9H-xanthine [PMID 2610112, 8670112, 17301077, 18538891, 18538892, 23203137]; 7,9-dihydro-1H-purine-2,6,8(3H)-trione [PMID 6094556, 8670112, 9091892, 12637268, 17301077, 19158351 and 2 more].
5'-Phosphoribosyl-N-formylglycinamide reacts with L-glutamine.
water reacts with ADP, ATP, GDP, GTP.
ATP reacts with D-ribofuranose 5-phosphate, GDP.
glycine reacts with 5-phospho-beta-D-ribosylamine.
10-formyltetrahydrofolic acid reacts with AICA ribonucleotide, N(1)-(5-phospho-D-ribosyl)glycinamide.
5'-xanthylic acid reacts with ammonia, diphosphate(4-).
Each of N(6)-(1,2-dicarboxyethyl)-AMP, adenosine, guanosine, 2'-deoxyguanosine, inosine, xanthosine reacts with phosphate(3-).
Each of GTP, ITP, 2'-deoxyguanosine 5'-monophosphate, dATP reacts with ADP.
L-glutamic acid reacts with 5-phospho-beta-D-ribosylamine, diphosphate(4-).
adenosine 5'-monophosphate reacts with 5-O-phosphono-alpha-D-ribofuranosyl diphosphate, diphosphate(4-), fumaric acid, phosphoric acid.
ammonia reacts with 2'-deoxyinosine, IMP.
dADP reacts with ADP, phosphate(3-).
guanine reacts with 2-deoxy-D-ribofuranose 1-phosphate, 5-O-phosphono-alpha-D-ribofuranosyl diphosphate, alpha-D-ribose 1-phosphate.
alpha-D-ribose 1-phosphate reacts with 9H-xanthine, adenine, hypoxanthine.
carbon dioxide reacts with 5-amino-1-(5-phospho-D-ribosyl)imidazole.
adenine reacts with 2-deoxy-D-ribofuranose 1-phosphate, 5-O-phosphono-alpha-D-ribofuranosyl diphosphate.
ADP reacts with GDP, SAICAR, dGDP.
L-aspartic acid reacts with 5-amino-1-(5-phospho-D-ribosyl)imidazole-4-carboxylic acid, IMP.
5-O-phosphono-alpha-D-ribofuranosyl diphosphate reacts with 5-aminoimidazole-4-carboxamide, 9H-xanthine, L-glutamine, hypoxanthine.
Each of IMP, guanosine 5'-monophosphate reacts with diphosphate(4-).
2'-deoxyadenosine reacts with phosphate(3-), phosphoric acid.
hypoxanthine reacts with 2-deoxy-D-ribofuranose 1-phosphate.
fumaric acid reacts with AICA ribonucleotide.
SAICAR reacts with phosphoric acid.
diphosphate(4-) reacts with 5-phospho-beta-D-ribosylamine, AICA ribonucleotide.
phosphate(3-) reacts with 2'-deoxyinosine.
5-formamido-1-(5-phospho-D-ribosyl)imidazole-4-carboxamide reacts with 5,6,7,8-tetrahydrofolic acid.
Found in complexes with one another: GUCY1A2, GUCY1B1 [PMID 1683630, 2466984, 14681455, 23505436].
Found in complexes with one another: RRM1, RRM2 [PMID 14681455, 18997010, 24600515].

Genes (42): ADA, ADCY2, ADSL, ADSS1, ADSS2, AK1, AMPD1, APRT, ATAD1, ATIC, DGUOK, ENTPD5, ENTPD8, GART, GDA, GMPR, GMPS, GNAS, GUCY1A2, GUCY1B1, GUK1, HPRT1, IMPDH1, ITPA, NME6, NT5C2, NUDT2, NUDT5, PAICS, PDE10A, PDE4D, PFAS, PNP, PPAT, PRKAR1A, PRKAR1B, PRKAR2A, PRKAR2B, PRPS1L1, RRM1, RRM2, XDH
Small molecules (61): 10-formyltetrahydrofolic acid; 2',3'-cyclic GMP; 2'-deoxyadenosine; 2'-deoxyadenosine 5'-monophosphate; 2'-deoxyguanosine; 2'-deoxyguanosine 5'-monophosphate; 2'-deoxyinosine; 2-deoxy-D-ribofuranose 1-phosphate; 2-formamido-N(1)-(5-phospho-D-ribosyl)acetamidine; 3',5'-cyclic AMP; 5'-Phosphoribosyl-N-formylglycinamide; 5'-xanthylic acid; 5,6,7,8-tetrahydrofolic acid; 5-O-phosphono-alpha-D-ribofuranosyl diphosphate; 5-amino-1-(5-phospho-D-ribosyl)imidazole; 5-amino-1-(5-phospho-D-ribosyl)imidazole-4-carboxylic acid; 5-aminoimidazole-4-carboxamide; 5-formamido-1-(5-phospho-D-ribosyl)imidazole-4-carboxamide; 5-phospho-beta-D-ribosylamine; 7,9-dihydro-1H-purine-2,6,8(3H)-trione; 9H-xanthine; ADP; ADP-D-ribose; AICA ribonucleotide; ATP; D-ribofuranose 5-phosphate; GDP; GTP; IDP; IMP; ITP; L-aspartic acid; L-glutamic acid; L-glutamine; N(1)-(5-phospho-D-ribosyl)glycinamide; N(6)-(1,2-dicarboxyethyl)-AMP; P(1),P(4)-bis(5'-guanosyl) tetraphosphate; SAICAR; adenine; adenosine; adenosine 5'-monophosphate; alpha-D-ribose 1-phosphate; ammonia; carbon dioxide; dADP; dATP; dGDP; dGTP; diphosphate(4-); fumaric acid; glycine; guanine; guanosine; guanosine 5'-monophosphate; hydrogen peroxide; hypoxanthine; inosine; phosphate(3-); phosphoric acid; water; xanthosine